Organism: Homo sapiens
Source: DisGeNet, disease

Members (6):
ANOS1, CHD7, FGF8, FGFR1, PROK2, PROKR2

Category: Kallmann Syndrome 1